Organism: Sulfurihydrogenibium sp. (strain YO3AOP1)

Member: Bifunctional protein FolD, gene folD (SYO3AOP1_1067), UniProt B2V9R3, EC 1.5.1.5, 3.5.4.9
  (6R)-5,10-methylene-5,6,7,8-tetrahydrofolate + NADP(+) = (6R)-5,10-methenyltetrahydrofolate + NADPH [RHEA:22812]
  (6R)-5,10-methenyltetrahydrofolate + H2O = (6R)-10-formyltetrahydrofolate + H(+) [RHEA:23700]
  Function: Catalyzes the oxidation of 5,10-methylenetetrahydrofolate to 5,10-methenyltetrahydrofolate and then the hydrolysis of 5,10-methenyltetrahydrofolate to 10-formyltetrahydrofolate.
  Evidence for the pathway: by sequence model
Member: Serine hydroxymethyltransferase, gene glyA (SYO3AOP1_1025), UniProt B2V9M1, EC 2.1.2.1
  (6R)-5,10-methylene-5,6,7,8-tetrahydrofolate + glycine + H2O = (6S)-5,6,7,8-tetrahydrofolate + L-serine [RHEA:15481]
  Cofactors: pyridoxal 5'-phosphate
  Location: Cytoplasm
  Function: Catalyzes the reversible interconversion of serine and glycine with tetrahydrofolate (THF) serving as the one-carbon carrier. This reaction serves as the major source of one-carbon groups required for the biosynthesis of purines, thymidylate, methionine, and other important biomolecules. Also exhibits THF-independent aldolase activity toward beta-hydroxyamino acids, producing glycine and aldehydes, via a retro-aldol mechanism.
  Evidence for the pathway: by sequence model

Pathway: tetrahydrofolate interconversion (one-carbon metabolism) in Sulfurihydrogenibium sp. (strain YO3AOP1).
